Schematic diagrams of the pathway models involved in the early and late phases of ERK and AKT activation by orbital shaking
Fluid shear stress applied by orbital shaking induces MG-63 osteosarcoma cells to activate ERK in two phases through distinct signaling pathways. Takashi Fukada, et al. Biochem Biophys Rep. 2017 Mar;9:257-265. PMC5614596, F7

Schematic diagrams of the pathway models involved in the early and late phases of ERK and AKT activation by orbital shaking. Arrows indicate some of the known pathways associated with ERK and AKT activation by FSS. Thick arrows indicate the pathways that are likely involved in the activation of ERK and AKT by orbital shaking in this report. Dotted arrows indicate the pathways that are unlikely to contribute to the ERK and AKT activation by orbital shaking.
